Felbamate
Mus musculus, Comparative Toxicogenomics Database, MeSH D000078328

Felbamate results in decreased activity of protein:
- Glul (PMID 10323596)
